Restored oligodendrogenesis by fibroblast growth factor 17: molecular mechanism for rejuvenating ageing-related memory deficit
Restored oligodendrogenesis by fibroblast growth factor 17: molecular mechanism for rejuvenating ageing-related memory deficit. Xiao-Yi Xiong, et al. Signal Transduct Target Ther. 2022;7:237. PMC9288447, F1

Mechanism of Young CSF or Fgf17 infusion mediated oligodendrogenesis. OPC proliferation and differentiation (termed oligodendrogenesis) were inhibited with age. Young CSF or the brain-specific growth factor Fgf17 infusion boosts hippocampal oligodendrogenesis via reactivating SRF signaling pathway and improved the long-term memory recall of aged mice

Text mining of the figure suggests these Homo sapiens genes: FGF17, SRF, FGFR3
Text mining of the figure suggests these Mus musculus genes: Fgf17, Srf, Fgfr3
